Pathway figure: Predicted signal pathway from the heparin receptor
Paper: Transmembrane Protein 184A Is a Receptor Required for Vascular Smooth Muscle Cell Responses to Heparin. Raymond J. Pugh, et al. J Biol Chem. 2016 Mar 4;291(10):5326-5341. PMC4777864, F11
Automatic matches of the figure's words to Homo sapiens gene names (unchecked): DUSP1, EIF2AK3, MAPK1, MAPK3, TMEM184A, PRKG1

Caption: Predicted signal pathway from the heparin receptor. Shown is signaling from heparin through TMEM184A to the induction of DUSP1 and decrease in ERK activation.
